One subsystem of OptFlux repository model iBP722, a genome-scale metabolic model of an organism that the file does not name: 17 reactions and 19 genes.
The model file names no subsystems; reactions are grouped by the subsystem or pathway that their identifiers have in BiGG, VMH, KEGG or MetaCyc, so a group may be only a fragment of its pathway.

1. L-Phenylalanine:2-oxoglutarate aminotransferase, EC 2.6.1.1, 2.6.1.9
   L-Phenylalanine + 2-Oxoglutarate ⇌ L-Glutamate + Phenylpyruvate  (cytosol)
   Genes: Asuc_1574 or (Asuc_0633 or Asuc_0923)

2. L-tyrosine:2-oxoglutarate aminotransferase, EC 2.6.1.9
   2-Oxoglutarate + L-Tyrosine ⇌ L-Glutamate + 3-(4-Hydroxyphenyl)pyruvate  (cytosol)
   Genes: Asuc_0633 or Asuc_0923

3. Phosphoenolpyruvate:D-erythrose-4-phosphate C-(1-carboxyvinyl)transferase (phosphate hydrolysing, 2-carboxy-2-oxoethyl-forming), EC 2.5.1.54
   Phosphoenolpyruvate + H2O + D-Erythrose 4-phosphate → Orthophosphate + 2-Dehydro-3-deoxy-D-arabino-heptonate 7-phosphate  (cytosol)
   Genes: Asuc_1570 or Asuc_1428

4. 2-Dehydro-3-deoxy-D-arabino-heptonate 7-phosphate phosphate-lyase (cyclyzing), EC 4.2.3.4
   2-Dehydro-3-deoxy-D-arabino-heptonate 7-phosphate → 3-Dehydroquinate + Orthophosphate  (cytosol)
   Genes: Asuc_0263

5. 3-Dehydroquinate hydro-lyase, EC 4.2.1.10
   3-Dehydroquinate ⇌ 3-Dehydroshikimate + H2O  (cytosol)
   Genes: Asuc_0641

6. Shikimate:NADP+ 3-oxidoreductase, EC 1.1.1.25
   3-Dehydroshikimate + NADPH + H+ → NADP+ + Shikimate  (cytosol)
   Genes: Asuc_0337

7. ATP:shikimate 3-phosphotransferase, EC 2.7.1.71
   ATP + Shikimate → ADP + Shikimate 3-phosphate  (cytosol)
   Genes: Asuc_0264

8. Phosphoenolpyruvate:3-phosphoshikimate 5-O-(1-carboxyvinyl)-transferase, EC 2.5.1.19
   Phosphoenolpyruvate + Shikimate 3-phosphate ⇌ 5-O-(1-Carboxyvinyl)-3-phosphoshikimate + Orthophosphate  (cytosol)
   Genes: Asuc_0924

9. 5-O-(1-Carboxyvinyl)-3-phosphoshikimate phosphate-lyase (chorismate-forming), EC 4.2.3.5
   5-O-(1-Carboxyvinyl)-3-phosphoshikimate → Chorismate + Orthophosphate  (cytosol)
   Genes: Asuc_0966

10. Chorismate pyruvate-lyase (amino-accepting), EC 4.1.3.27
   Chorismate + L-Glutamine → L-Glutamate + Pyruvate + Anthranilate  (cytosol)
   Genes: Asuc_1272 or Asuc_1271

11. N-(5-Phospho-D-ribosyl)anthranilate:pyrophosphate phosphoribosyl-transferase, EC 2.4.2.18
   5-Phospho-alpha-D-ribose 1-diphosphate + Anthranilate → N-(5-Phospho-D-ribosyl)anthranilate + Diphosphate  (cytosol)
   Genes: Asuc_1270

12. N-(5-Phospho-beta-D-ribosyl)anthranilate ketol-isomerase, EC 5.3.1.24
   N-(5-Phospho-D-ribosyl)anthranilate ⇌ 1-(2-Carboxyphenylamino)-1-deoxy-D-ribulose 5-phosphate  (cytosol)
   Genes: Asuc_1269

13. 1-(2-Carboxyphenylamino)-1-deoxy-D-ribulose-5-phosphate carboxy-lyase(cyclizing), EC 4.1.1.48
   1-(2-Carboxyphenylamino)-1-deoxy-D-ribulose 5-phosphate → H2O + Indoleglycerol phosphate + CO2  (cytosol)
   Genes: Asuc_1269

14. L-serine hydro-lyase [adding 1-C-(indol-3-yl)glycerol 3-phosphate, EC 4.2.1.20
   L-Serine + Indoleglycerol phosphate → H2O + D-Glyceraldehyde 3-phosphate + L-Tryptophan  (cytosol)
   Genes: Asuc_1478 or Asuc_1479

15. Chorismate pyruvatemutase, EC 5.4.99.5
   Chorismate → Prephenate  (cytosol)
   Genes: Asuc_1569 or Asuc_1924

16. Prephenate:NAD+ oxidoreductase(decarboxylating), EC 1.3.1.12
   Prephenate + NAD+ → NADH + 3-(4-Hydroxyphenyl)pyruvate + CO2 + H+  (cytosol)
   Genes: Asuc_1569

17. prephenate hydro-lyase (decarboxylating, EC 4.2.1.51
   Prephenate → Phenylpyruvate + H2O + CO2  (cytosol)
   Genes: Asuc_1924

Subsystem: Tyrosine, Tryptophan, and Phenylalanine Metabolism